Possible Homo sapiens genes, matched automatically to the figure's text: NLRC4, NLRP3, IL1B

Caption: Upon recognition of pathogens, TLR signaling (mainly TLR4) induces transcription of IL-18 and IL-1β. Expression of mRNA for these genes produces pro-forms of IL-18 and IL-1β protein within the cytosol. At the same time, TLR signaling induces ROS generation and following release of mitochondrial DNA which activates NLRs. The activated NLRs forms multi-protein complex termed “inflammasome” that activate caspase-1. Activated caspase-1 induces proteolytic conversion of pro-IL-18 and pro-IL-1β to mature IL-18 and IL-1β to release the active form of these cytokines.
Paper: The Role of Pattern Recognition Receptors in Intestinal Inflammation. Masayuki Fukata, et al. Mucosal Immunol. ;6(3):451-463. PMC3730813, F1
Pathway figure: Pattern Recognition Receptors in Intestinal Inflammation
